cxcr5 (ZFIN:ZDB-GENE-070302-8)
Organism: Danio rerio
Type: Gene Ontology causal activity model

Annotated activities:
- cxcr5 acts causally upstream of or within regulation of neurogenesis [PMID 22824261]